Organism: Bos taurus
Source: CORUM 5.0

Subunits:
- CPLX2
- RAB3A
- SNAP25
- STX1A
- STX1B
- SYT1
- VAMP2

Complex: SNARE complex (STX1a, STX1b, SNAP25, RAB3a, SYT1, VAMP2, CPLX2)